anthranilate O-methyltransferase
Rhea reaction RHEA:36103

Enzyme classification: EC 2.1.1.277, anthranilate O-methyltransferase
Equation: anthranilate + S-adenosyl-L-methionine = O-methyl anthranilate + S-adenosyl-L-homocysteine
Left side:
- anthranilate: CHEBI:16567; formula C7H6NO2, charge -1; SMILES Nc1ccccc1C(=O)[O-]
- S-adenosyl-L-methionine [S-adenosyl-L-methionine zwitterion]: CHEBI:59789; formula C15H23N6O5S, charge 1; SMILES C[S+](CC[C@H]([NH3+])C(=O)[O-])C[C@H]1O[C@@H](n2cnc3c(N)ncnc32)[C@H](O)[C@@H]1O
Right side:
- O-methyl anthranilate [methyl anthranilate]: CHEBI:73244; formula C8H9NO2, charge 0; SMILES COC(=O)c1ccccc1N
- S-adenosyl-L-homocysteine [S-adenosyl-L-homocysteine zwitterion]: CHEBI:57856; formula C14H20N6O5S, charge 0; SMILES Nc1ncnc2c1ncn2[C@@H]1O[C@H](CSCC[C@H]([NH3+])C(=O)[O-])[C@@H](O)[C@H]1O
Reaction SMILES (left to right): NC1=C(C(=O)[O-])C=CC=C1.C[S+](CC[C@H]([NH3+])C(=O)[O-])C[C@H]1O[C@@H](N2C=NC3=C2N=CN=C3N)[C@H](O)[C@@H]1O>>COC(=O)C1=C(N)C=CC=C1.NC1=NC=NC2=C1N=CN2[C@@H]1O[C@H](CSCC[C@H]([NH3+])C(=O)[O-])[C@@H](O)[C@H]1O
Status: approved, chemically balanced.
Cross-references: MetaCyc RXN-14453; KEGG R10451

Enzymes curated in Swiss-Prot (3 proteins, 1 organisms):
- Zea mays (Maize): AAMT2, Anthranilate O-methyltransferase 2 (B6SU46; experimental; PMID:20519632); AAMT1, Anthranilate O-methyltransferase 1 (D9J0Z7; experimental; PMID:20519632); AAMT3, Anthranilate O-methyltransferase 3 (D9J100; experimental; PMID:20519632)

Literature: PMID:20519632
